Pathway figure: Graphical representation showing the interactions between different cancer types, medicinal plants, and signaling pathways
Paper: Exploring the Cancer Therapeutic Potential of Traditional Medicinal Plants by Modulating the Apoptotic Pathway. Mithila Kulkarni, et al. Biomed Res Int. 2026;2026(NA). PMC13107168, F3
Text mining of the figure suggests these Homo sapiens genes: SKP2, BAX, CAD

Caption: Graphical representation showing the interactions between different cancer types, medicinal plants, and signaling pathways. Each colored circle represents the connection between a plant and the signaling pathway it regulates, whereas each colored triangle represents the link between specific cancers (or the affected organ) and the plants implicated in their modulation. Together, the diagram highlights how plant‐derived compounds influence key oncogenic pathways across multiple cancer types
